Pathway figure: Hippo pathway core components and their upstream regulators
Paper: YAP and TAZ in Lung Cancer: Oncogenic Role and Clinical Targeting. Federica Lo Sardo, et al. Cancers (Basel). 2018 May;10(5):137. PMC5977110, F1
Candidate Homo sapiens genes, from OCR of the figure and alias matching: LPA, MST1, RHO, LATS1, LATS2, CTNNB1

Caption: Schematic representation of the Hippo pathway core components and their upstream regulators in mammals. The extracellular matrix (ECM), the cytoplasm, and the nucleus of cells are represented. Arrows indicate activation, while blunt lines indicate inhibition. Activation indicates an increase in protein levels or activity, while inhibition indicates a decrease in protein levels or activity. Red indicates eventual activation of nuclear Yes Associated Protein (YAP)/Trascriptional Coactivator with PDZ-binding motif (TAZ), while dark blue indicates eventual inhibition of nuclear YAP/TAZ. Light blue arrows indicate phosphorylation of proteins by kinases. Orange or light blue balls indicate phosphorylation sites of target proteins. The Hippo core kinase cassette is represented inside a black rectangle. Cell polarity and cell junction proteins activate Hippo pathway core kinases and inhibit YAP/TAZ nuclear function. Conversely, G-protein-coupled receptor (GPCR) signaling, mitogenic signals, inflammation, and mechanical stress coming from the ECM inhibit the Hippo pathway core kinases through mechanisms either dependent on or independent of the Rho GTPase signaling which in turn stabilizes the actin cytoskeleton core kinases thereby activating YAP/TAZ nuclear activity. Lipid biosynthesis and glycolysis activate nuclear YAP and TAZ. In the nucleus, YAP and TAZ interact with different transcription factors and the resulting transcriptional outcome is context-specific, depending on the incoming signals to which cells are exposed and the cell type subjected to such signals.
